Relations of Homo sapiens TMEM132D in Comparative Toxicogenomics Database, through Pathway Commons
This database curates links between chemicals and genes. Its gene-to-gene pairs are inferred by rule, often only because both genes are linked to the same chemical, so the cited papers may not show a direct effect.

TMEM132D has its expression controlled by NOG [PMID 27188386].
TMEM132D is affected by 5-aza-2'-deoxycytidine [PMID 23300844]; Aflatoxin B2 alpha [PMID 30157460]; CGP 52608 [PMID 28238834]; N(alpha)-methyl-L-tryptophan [PMID 31054353]; Resveratrol [PMID 23557933]; aflatoxin B1 [PMID 27153756]; benzo[a]pyrene [PMID 27901495, 30157460]; benzo[e]pyrene [PMID 30157460]; bis(2-ethylhexyl) phthalate [PMID 31163220]; bisphenol A [PMID 31601247]; bisphenol F [PMID 31601247]; cisplatin [PMID 23300844]; dorsomorphin [PMID 27188386]; fonofos [PMID 22847954]; fulvestrant [PMID 31601247]; mercury dibromide [PMID 26272509, 27188386]; methapyrilene [PMID 30157460]; methylmercury chloride [PMID 28001369]; p-chloromercuribenzoic acid [PMID 26272509, 27188386]; parathion [PMID 22847954]; temozolomide [PMID 31758290]; terbufos [PMID 22847954]; valproic acid [PMID 24383497, 29154799].
TMEM132D is in a complex with RORA.